A KEGG reference pathway (all organisms)

## Reaction sequence 1
(1) Pyruvate => (S)-2-Acetolactate. Reaction R00226: (S)-2-Acetolactate + CO2 <=> 2 Pyruvate [EC 2.2.1.6]. Catalysed by acetolactate synthase I/II/III large subunit (ilvB, ilvG, K01652); acetolactate synthase I/III small subunit (ilvH, ilvN, K01653); acetolactate synthase II small subunit (ilvM, K11258). Genes: budding yeast ILV2, ILV6; Arabidopsis CSR1, AT2G31810, VAT1; E. coli ilvI, ilvB, ilvH, ilvN, ilvM.
(2) Reaction R05071: (S)-2-Acetolactate <=> 3-Hydroxy-3-methyl-2-oxobutanoic acid [EC 1.1.1.86, 5.4.99.3]. Catalysed by ketol-acid reductoisomerase (ilvC, K00053). Genes: budding yeast ILV5; Arabidopsis AT3G58610; E. coli ilvC.
(3) 3-Hydroxy-3-methyl-2-oxobutanoic acid <=> (R)-2,3-Dihydroxy-3-methylbutanoate. Reaction R04440: (R)-2,3-Dihydroxy-3-methylbutanoate + NADP+ <=> 3-Hydroxy-3-methyl-2-oxobutanoic acid + NADPH + H+ [EC 1.1.1.86]. Catalysed by ketol-acid reductoisomerase (ilvC, K00053). Genes: budding yeast ILV5; Arabidopsis AT3G58610; E. coli ilvC.
- Alternative to steps 2-3: (S)-2-Acetolactate => (R)-2,3-Dihydroxy-3-methylbutanoate. Reaction R04439: (R)-2,3-Dihydroxy-3-methylbutanoate + NADP+ <=> (S)-2-Acetolactate + NADPH + H+ [EC 1.1.1.383, 1.1.1.86]. Catalysed by ketol-acid reductoisomerase (ilvC, K00053). Genes: budding yeast ILV5; Arabidopsis AT3G58610; E. coli ilvC.
(4) (R)-2,3-Dihydroxy-3-methylbutanoate => 3-Methyl-2-oxobutanoic acid. Reaction R04441: (R)-2,3-Dihydroxy-3-methylbutanoate <=> 3-Methyl-2-oxobutanoic acid + H2O [EC 4.2.1.9]. Catalysed by dihydroxy-acid dehydratase (ilvD, K01687). Genes: budding yeast ILV3; Arabidopsis AT3G23940; E. coli ilvD.
(5) 3-Methyl-2-oxobutanoic acid => L-Valine. Reaction R01214: L-Valine + 2-Oxoglutarate <=> 3-Methyl-2-oxobutanoic acid + L-Glutamate [EC 2.6.1.42, 2.6.1.6]. Catalysed by branched-chain amino acid aminotransferase (ilvE, K00826). Genes: human BCAT1, BCAT2; budding yeast BAT1, BAT2; Arabidopsis BCAT-1, BCAT-2, BCAT7, AT1G50110, BCAT3, ATBCAT-5; E. coli ilvE.
(6) New starting compound: 2-Oxobutanoate => (S)-2-Aceto-2-hydroxybutanoate. Reaction R08648: Pyruvate + 2-Oxobutanoate <=> (S)-2-Aceto-2-hydroxybutanoate + CO2 [EC 2.2.1.6]. Catalysed by acetolactate synthase I/II/III large subunit (ilvB, ilvG, K01652); acetolactate synthase I/III small subunit (ilvH, ilvN, K01653); acetolactate synthase II small subunit (ilvM, K11258). Genes: budding yeast ILV2, ILV6; Arabidopsis CSR1, AT2G31810, VAT1; E. coli ilvI, ilvB, ilvH, ilvN, ilvM.
(7) Reaction R05069: (S)-2-Aceto-2-hydroxybutanoate <=> (R)-3-Hydroxy-3-methyl-2-oxopentanoate [EC 1.1.1.86, 5.4.99.3]. Catalysed by ketol-acid reductoisomerase (ilvC, K00053). Genes: budding yeast ILV5; Arabidopsis AT3G58610; E. coli ilvC.
(8) (R)-3-Hydroxy-3-methyl-2-oxopentanoate <=> (R)-2,3-Dihydroxy-3-methylpentanoate. Reaction R05068: (R)-2,3-Dihydroxy-3-methylpentanoate + NADP+ <=> (R)-3-Hydroxy-3-methyl-2-oxopentanoate + NADPH + H+ [EC 1.1.1.86]. Catalysed by ketol-acid reductoisomerase (ilvC, K00053). Genes: budding yeast ILV5; Arabidopsis AT3G58610; E. coli ilvC.
(9) (R)-2,3-Dihydroxy-3-methylpentanoate => (S)-3-Methyl-2-oxopentanoic acid. Reaction R05070: (R)-2,3-Dihydroxy-3-methylpentanoate <=> (S)-3-Methyl-2-oxopentanoic acid + H2O [EC 4.2.1.9]. Catalysed by dihydroxy-acid dehydratase (ilvD, K01687). Genes: budding yeast ILV3; Arabidopsis AT3G23940; E. coli ilvD.
(10) (S)-3-Methyl-2-oxopentanoic acid => L-Isoleucine. Reaction R02199: L-Isoleucine + 2-Oxoglutarate <=> (S)-3-Methyl-2-oxopentanoic acid + L-Glutamate [EC 2.6.1.42]. Catalysed by branched-chain amino acid aminotransferase (ilvE, K00826). Genes: human BCAT1, BCAT2; budding yeast BAT1, BAT2; Arabidopsis BCAT-1, BCAT-2, BCAT7, AT1G50110, BCAT3, ATBCAT-5; E. coli ilvE.

## Reaction sequence 2
(1) L-Threonine => 2-Oxobutanoate. Reaction R00996: L-Threonine <=> 2-Oxobutanoate + Ammonia [EC 4.3.1.19]. Catalysed by threonine dehydratase (ilvA, tdcB, K01754); L-serine/L-threonine ammonia-lyase (SDS, SDH, K17989). Genes: human SDS, SDSL; budding yeast ILV1, CHA1; Arabidopsis OMR1; E. coli tdcB, ilvA.
(2) 2-Oxobutanoate => (S)-2-Aceto-2-hydroxybutanoate. Reaction R08648 (ilvB, ilvH, ilvM), as in step 6 of reaction sequence 1.
(3) (S)-2-Aceto-2-hydroxybutanoate <=> (R)-3-Hydroxy-3-methyl-2-oxopentanoate. Reaction R05069 (ilvC), as in step 7 of reaction sequence 1.
(4) (R)-3-Hydroxy-3-methyl-2-oxopentanoate <=> (R)-2,3-Dihydroxy-3-methylpentanoate. Reaction R05068 (ilvC), as in step 8 of reaction sequence 1.
(5) (R)-2,3-Dihydroxy-3-methylpentanoate => (S)-3-Methyl-2-oxopentanoic acid. Reaction R05070 (ilvD), as in step 9 of reaction sequence 1.
(6) (S)-3-Methyl-2-oxopentanoic acid => L-Isoleucine. Reaction R02199 (ilvE), as in step 10 of reaction sequence 1.

## Reaction sequence 3
(1) Pyruvate => (R)-2-Methylmalate. Reaction R07399: Acetyl-CoA + Pyruvate + H2O <=> (R)-2-Methylmalate + CoA [EC 2.3.3.21]. Catalysed by (R)-citramalate synthase (cimA, K09011).
(2) (R)-2-Methylmalate => 2-Methylmaleate. Reaction R03896: (R)-2-Methylmalate <=> 2-Methylmaleate + H2O [EC 4.2.1.35]. Catalysed by 3-isopropylmalate/(R)-2-methylmalate dehydratase large subunit (leuC, IPMI-L, K01703); 3-isopropylmalate/(R)-2-methylmalate dehydratase small subunit (leuD, IPMI-S, K01704). Genes: Arabidopsis IIL1, AT2G43090; E. coli leuC, leuD.
(3) 2-Methylmaleate => D-erythro-3-Methylmalate. Reaction R03898: 2-Methylmaleate + H2O <=> D-erythro-3-Methylmalate [EC 4.2.1.35]. Catalysed by 3-isopropylmalate/(R)-2-methylmalate dehydratase large subunit (leuC, IPMI-L, K01703); 3-isopropylmalate/(R)-2-methylmalate dehydratase small subunit (leuD, IPMI-S, K01704). Genes: Arabidopsis IIL1, AT2G43090; E. coli leuC, leuD.
(4) D-erythro-3-Methylmalate => 2-Oxobutanoate. Reaction R00994: 2-Oxobutanoate + CO2 + NADH + H+ <=> D-erythro-3-Methylmalate + NAD+ [EC 1.1.1.85]. Catalysed by 3-isopropylmalate dehydrogenase (leuB, IMDH, K00052). Genes: budding yeast LEU2; Arabidopsis IMD3, IMD2; E. coli leuB.

## Reaction sequence 4
(1) 3-Methyl-2-oxobutanoic acid + Acetyl-CoA => alpha-Isopropylmalate. Reaction R01213: alpha-Isopropylmalate + CoA <=> Acetyl-CoA + 3-Methyl-2-oxobutanoic acid + H2O [EC 2.3.3.13]. Catalysed by 2-isopropylmalate synthase (leuA, IMS, K01649). Genes: budding yeast LEU4, LEU9; Arabidopsis MAML-4, IMS1; E. coli leuA.
(2) alpha-Isopropylmalate <=> (2R,3S)-3-Isopropylmalate. Reaction R03968: alpha-Isopropylmalate <=> 2-Isopropylmaleate + H2O [EC 4.2.1.33]. Catalysed by 3-isopropylmalate dehydratase (LEU1, K01702); 3-isopropylmalate/(R)-2-methylmalate dehydratase large subunit (leuC, IPMI-L, K01703); 3-isopropylmalate/(R)-2-methylmalate dehydratase small subunit (leuD, IPMI-S, K01704); 3-isopropylmalate/methylthioalkylmalate dehydratase small subunit (MAM-IS, IPMI2, K21359). Genes: budding yeast LEU1; Arabidopsis IIL1, AT2G43090, IPMI2, IPMI1; E. coli leuC, leuD. Then: Reaction R04001: (2R,3S)-3-Isopropylmalate <=> 2-Isopropylmaleate + H2O [EC 4.2.1.33]. Catalysed by 3-isopropylmalate dehydratase (LEU1, K01702); 3-isopropylmalate/(R)-2-methylmalate dehydratase large subunit (leuC, IPMI-L, K01703); 3-isopropylmalate/(R)-2-methylmalate dehydratase small subunit (leuD, IPMI-S, K01704); 3-isopropylmalate/methylthioalkylmalate dehydratase small subunit (MAM-IS, IPMI2, K21359). Genes: budding yeast LEU1; Arabidopsis IIL1, AT2G43090, IPMI2, IPMI1; E. coli leuC, leuD.
(3) (2R,3S)-3-Isopropylmalate => 4-Methyl-2-oxopentanoate. Reaction R04426: (2R,3S)-3-Isopropylmalate + NAD+ <=> (2S)-2-Isopropyl-3-oxosuccinate + NADH + H+ [EC 1.1.1.85]. Catalysed by 3-isopropylmalate dehydrogenase (leuB, IMDH, K00052); 3-isopropylmalate/methylthioalkylmalate dehydrogenase (MAM-D, IMDH3, K21360). Genes: budding yeast LEU2; Arabidopsis IMD3, IMD2, IMD1; E. coli leuB. Then: Reaction R01652: 4-Methyl-2-oxopentanoate + CO2 <=> (2S)-2-Isopropyl-3-oxosuccinate [EC 1.1.1.85]. Enzyme: 3-isopropylmalate dehydrogenase.

## Further reactions
- 3-Methyl-2-oxobutanoic acid <=> L-Valine. Reaction R01215: L-Valine + Pyruvate <=> 3-Methyl-2-oxobutanoic acid + L-Alanine [EC 2.6.1.66]. Catalysed by valine--pyruvate aminotransferase (avtA, K00835); alanine-synthesizing transaminase (alaA, K14260). Genes: E. coli avtA, alaA.
- 3-Methyl-2-oxobutanoic acid => L-Valine. Reaction R01434: L-Valine + H2O + NAD+ <=> 3-Methyl-2-oxobutanoic acid + Ammonia + NADH + H+ [EC 1.4.1.23, 1.4.1.9]. Catalysed by leucine dehydrogenase (K00263).
- (S)-3-Methyl-2-oxopentanoic acid => L-Isoleucine. Reaction R02196: L-Isoleucine + NAD+ + H2O <=> (S)-3-Methyl-2-oxopentanoic acid + Ammonia + NADH + H+ [EC 1.4.1.9]. Catalysed by leucine dehydrogenase (K00263).
- L-Leucine <=> 4-Methyl-2-oxopentanoate. Reaction R01088: L-Leucine + H2O + NAD+ <=> 4-Methyl-2-oxopentanoate + Ammonia + NADH + H+ [EC 1.4.1.9]. Catalysed by leucine dehydrogenase (K00263).
- L-Leucine <=> 4-Methyl-2-oxopentanoate. Reaction R01090: L-Leucine + 2-Oxoglutarate <=> 4-Methyl-2-oxopentanoate + L-Glutamate [EC 2.6.1.42, 2.6.1.6, 2.6.1.67]. Catalysed by branched-chain amino acid aminotransferase (ilvE, K00826). Genes: human BCAT1, BCAT2; budding yeast BAT1, BAT2; Arabidopsis BCAT-1, BCAT-2, BCAT7, AT1G50110, BCAT3, ATBCAT-5; E. coli ilvE.

Name of this pathway: Valine, leucine and isoleucine biosynthesis
KEGG reference pathway map00290
Class: Metabolism > Amino acid metabolism

## Modules
- Valine/isoleucine biosynthesis, pyruvate => valine / 2-oxobutanoate => isoleucine (M00019)
- Isoleucine biosynthesis, pyruvate => 2-oxobutanoate (M00535)
- Isoleucine biosynthesis, threonine => 2-oxobutanoate => isoleucine (M00570)
- Leucine biosynthesis, 2-oxoisovalerate => 2-oxoisocaproate (M00432)

## Related pathways
- Glycine, serine and threonine metabolism (map00260)
- Valine, leucine and isoleucine degradation (map00280)
- Pyruvate metabolism (map00620)

## Cross-references
- GO: 0009097 0009098 0009099

## References
- Xu H et al. Isoleucine biosynthesis in Leptospira interrogans serotype lai strain 56601 proceeds via a threonine-independent pathway. J Bacteriol 186:5400-9 (2004) doi:10.1128/JB.186.16.5400-5409.2004
- PubMed ids linked to this entry: 15292141
